Causal activity model. Organism: Danio rerio.

1. activity of insl3 [mutant phenotype: PMID 33589679]
   is causally upstream of spermatogenesis [mutant phenotype: PMID 33589679]

Gene products: insl3

Model: spermatogenesis enabled by insl3 Drer